TIF4632 (SGD:S000003017)
GO-CAM causal activity model. Organism: Saccharomyces cerevisiae S288C.

Annotated activities:
- TIF4632 has ATPase activator activity [sequence similarity: PMID 24080224]
- TIF4632 has mRNA binding [high throughput direct assay: PMID 23222640]
- TIF4632 acts in translational initiation [direct assay: PMID 22851688]
- TIF4632 acts in positive regulation of formation of translation preinitiation complex [sequence similarity: PMID 30281017]
- TIF4632 acts in cytoplasmic stress granule assembly (part of cellular response to glucose starvation) [mutant phenotype: PMID 18981231]
- TIF4632 has protein binding; input SUI1 [physical interaction: PMID 12861028]
- TIF4632 has translation initiation factor activity [direct assay: PMID 22851688]
- TIF4632 has translation initiation factor binding; input SUI1 [physical interaction: PMID 22851688]
- TIF4632 has translation initiation factor binding [mutant phenotype: PMID 22851688]
- TIF4632 has translation initiation factor binding; input TIF5 [physical interaction: PMID 22851688]
Other statements:
- TIF4632 (located in P-body) [direct assay: PMID 23222640]
- TIF4632 (located in cytoplasmic stress granule) [direct assay: PMID 18981231]
- TIF4632 (located in cytoplasmic stress granule) [high throughput direct assay: PMID 26777405]
- TIF4632 (part of eukaryotic translation initiation factor 4F complex) [mutant phenotype: PMID 8336723]